Rps8: innate immunity interactions
Curated in InnateDB. Organism: Mus musculus.

- Eed interacts with Rps8 (physical association). coimmunoprecipitation, stem cell, embryo, PMID 24457600; affinity chromatography technology, PMID 24457600